Candidate Homo sapiens genes, from OCR of the figure and alias matching: CD63, CD81, SNAR-E, RAB27A, RAB27B, CD9, CD82
Candidate Mus musculus genes, from OCR of the figure and alias matching: Hnrnpa2b1, Cd63, Cd81, Rab27a, Rab27b, Cd9, Cd82

Caption: Exosome biogenesis and major exosomal cargoes. (1) Exosome biogenesis starts with the formation of an endosome from the plasma membrane. The successive inward budding of the endocytic vesicle generates ILV, which will generate a MVB. This step can be controled by two pathways; ESCRT-dependent (ESCRT 0-III complex) or ESCRT-independent (nSMase2). Exosomal cargoes approach the MVB membrane in order to be loaded into exosomes. Specifically, RNA-binding molecules bind to miRNAs (hnRNPA2/B1) and lncRNAs to sort them. Other molecules involved in exosomal cargo loading are tetraspanins: CD63, CD81, CD82 and CD9. The number of exosomes released by the cell can be regulated by the lysosomal degradation. In this situation, the MVB and a lysosome fuse together, degrading the MVB’s content. Rab27a/b GTPases regulate cellular vesicle trafficking. Microtubules guide the MVB to the cell membrane. Actin cytoskeleton also helps in the MVB docking. (2) The SNARE complex is responsible for the blending of plasma membrane with the MVB. When exosomes are delivered into the extracellular medium, they reach out target cells by using MHC and other transmembrane proteins and receptors. Exosomes can transport and transfer a huge variety of exosomal cargoes. (3) Microvesicle biogenesis follows a different pathway: budding of the plasma membrane produces microvesicles. hnRNPA2/B1: heterogeneous nuclear ribonucleoproteins A2/B1; ESCRT: endosomal-sorting complex required for transport; MVB: Multivesicular Body; ILV: Intraluminal vesicle; SNARE: soluble N-ethylmaleimide-sensitive fusion attachment protein receptor; MHC: major histocompatibility complex; MMP: matrix metalloproteinase; ADAM: a disintegrin and metalloproteinase
Paper: The role of exosomal long non-coding RNAs in cancer drug resistance. Mireia Cruz De los Santos, et al. Cancer Drug Resist. ;2:1178-1192. PMC6924635, F1
Pathway figure: Exosome biogenesis and major exosomal cargoes
